Omega-6 fatty acid metabolism in Homo sapiens
Subsystem of Human-GEM, a genome-scale metabolic model of Homo sapiens. It holds 63 reactions and 33 genes.

1. linoleoyl-CoA,ferrocytochrome b5:oxygen oxidoreductase (6,7 cis-dehydrogenating), EC 1.14.19.3
   H+ + linoleoyl-CoA + NADPH + O2 => gamma-linolenoyl-CoA + 2 H2O + NADP+  (cytosol)
   Genes: FADS2

2. very-long-chain 3-oxoacyl-CoA synthase (gamma-linolenoyl-CoA), EC 2.3.1.199
   gamma-linolenoyl-CoA + H+ + malonyl-CoA => 3-oxo-dihomo-gamma-linolenoyl-CoA + CO2 + CoA  (cytosol)
   Genes: ELOVL5 or ELOVL1 or ELOVL4 or ELOVL3 or ELOVL7 or ELOVL6 or ELOVL2
   Evidence: PMID 10970790

3. 3-oxo-dihomo-gamma-linolenoyl-CoA reduction
   3-oxo-dihomo-gamma-linolenoyl-CoA + H+ + NADPH => 3(S)-hydroxy-dihomo-gamma-linolenoyl-CoA + NADP+  (cytosol)

4. 3(S)-hydroxy-dihomo-gamma-linolenoyl-CoA to trans-2-cis,cis,cis-8,11,14-eicosatetraenoyl-CoA conversion
   3(S)-hydroxy-dihomo-gamma-linolenoyl-CoA => H2O + trans-2-cis,cis,cis-8,11,14-eicosatetraenoyl-CoA  (cytosol)

5. very-long-chain enoyl-CoA reductase (trans-2-cis,cis,cis-8,11,14-eicosatetraenoyl-CoA), EC 1.3.1.93
   H+ + NADPH + trans-2-cis,cis,cis-8,11,14-eicosatetraenoyl-CoA => dihomo-gamma-linolenoyl-CoA + NADP+  (cytosol)
   Genes: TECR or TECRL
   Evidence: PMID 10970790

6. fatty acid desaturase (dihomo-gamma-linolenoyl-CoA), EC 1.14.19.-
   dihomo-gamma-linolenoyl-CoA + H+ + NADPH + O2 => arachidonoyl-CoA + 2 H2O + NADP+  (cytosol)
   Genes: FADS1

7. very-long-chain 3-oxoacyl-CoA synthase (arachidonyl-CoA), EC 2.3.1.199
   arachidonoyl-CoA + H+ + malonyl-CoA => 3-oxo-docosa-7,10,13,16-all-cis-tetraenoyl-CoA + CO2 + CoA  (cytosol)
   Genes: ELOVL5 or ELOVL1 or ELOVL4 or ELOVL3 or ELOVL7 or ELOVL6 or ELOVL2
   Evidence: PMID 10970790

8. hydroxysteroid 17-beta dehydrogenase (3-oxo-docosa-7,10,13,16-all-cis-tetraenoyl-CoA), EC 1.1.1.330
   3-oxo-docosa-7,10,13,16-all-cis-tetraenoyl-CoA + H+ + NADPH => 3(S)-hydroxy-docosa-7,10,13,16-all-cis-tetraenoyl-CoA + NADP+  (cytosol)
   Genes: HSD17B12
   Evidence: PMID 10970790

9. very-long-chain (3R)-3-hydroxyacyl-CoA dehydratase (3(S)-hydroxy-docosa-7,10,13,16-all-cis-tetraenoyl-CoA), EC 4.2.1.134
   3(S)-hydroxy-docosa-7,10,13,16-all-cis-tetraenoyl-CoA => (2E,7Z,10Z,13Z,16Z)-docosapentaenoyl-CoA + H2O  (cytosol)
   Genes: HACD3 or HACD1 or HACD4 or HACD2
   Evidence: PMID 10970790

10. (2E,7Z,10Z,13Z,16Z)-docosapentaenoyl-CoA reduction
   (2E,7Z,10Z,13Z,16Z)-docosapentaenoyl-CoA + H+ + NADPH => (7Z,10Z,13Z,16Z)-docosatetraenoyl-CoA + NADP+  (cytosol)

11. (7Z,10Z,13Z,16Z)-docosatetraenoyl-CoA desaturation
   (7Z,10Z,13Z,16Z)-docosatetraenoyl-CoA + H+ + NADPH + O2 => (4Z,7Z,10Z,13Z,16Z)-docosapentaenoyl-CoA + 2 H2O + NADP+  (cytosol)

12. very-long-chain 3-oxoacyl-CoA synthase ((7Z,10Z,13Z,16Z)-docosatetraenoyl-CoA), EC 2.3.1.199
   (7Z,10Z,13Z,16Z)-docosatetraenoyl-CoA + H+ + malonyl-CoA => 3-oxo-tetracosa-9,12,15,18-all-cis-tetraenoyl-CoA + CO2 + CoA  (cytosol)
   Genes: ELOVL5 or ELOVL1 or ELOVL4 or ELOVL3 or ELOVL7 or ELOVL6 or ELOVL2

13. hydroxysteroid 17-beta dehydrogenase (3-oxo-tetracosa-9,12,15,18-all-cis-tetraenoyl-CoA), EC 1.1.1.330
   3-oxo-tetracosa-9,12,15,18-all-cis-tetraenoyl-CoA + H+ + NADPH => NADP+ + 3(R)-hydroxy-tetracosa-9,12,15,18-all-cis-tetraenoyl-CoA  (cytosol)
   Genes: HSD17B12
   Evidence: PMID 10970790

14. very-long-chain (3R)-3-hydroxyacyl-CoA dehydratase (3(R)-hydroxy-tetracosa-9,12,15,18-all-cis-tetraenoyl-CoA), EC 4.2.1.134
   3(R)-hydroxy-tetracosa-9,12,15,18-all-cis-tetraenoyl-CoA => 2-trans-9,12,15,18-all-cis-tetracosapentaenoyl-CoA + H2O  (cytosol)
   Genes: HACD3 or HACD1 or HACD4 or HACD2
   Evidence: PMID 10970790

15. very-long-chain enoyl-CoA reductase (2-trans-9,12,15,18-all-cis-tetracosapentaenoyl-CoA), EC 1.3.1.93
   2-trans-9,12,15,18-all-cis-tetracosapentaenoyl-CoA + H+ + NADPH => (9Z,12Z,15Z,18Z)-tetracosatetraenoyl-CoA + NADP+  (cytosol)
   Genes: TECR or TECRL
   Evidence: PMID 10970790

16. acyl-CoA 6-desaturase ((9Z,12Z,15Z,18Z)-tetracosatetraenoyl-CoA), EC 1.14.19.3
   (9Z,12Z,15Z,18Z)-tetracosatetraenoyl-CoA + H+ + NADPH + O2 => (6Z,9Z,12Z,15Z,18Z)-tetracosapentaenoyl-CoA + 2 H2O + NADP+  (cytosol)
   Genes: FADS2

17. very-long-chain 3-oxoacyl-CoA synthase (dihomo-gamma-linolenoyl-CoA), EC 2.3.1.199
   dihomo-gamma-linolenoyl-CoA + H+ + malonyl-CoA => 3-oxo-docosa-cis,cis,cis-10,13,16-trienoyl-CoA + CO2 + CoA  (cytosol)
   Genes: ELOVL5 or ELOVL1 or ELOVL4 or ELOVL3 or ELOVL7 or ELOVL6 or ELOVL2
   Evidence: PMID 10970790

18. hydroxysteroid 17-beta dehydrogenase (3-oxo-docosa-cis,cis,cis-10,13,16-trienoyl-CoA), EC 1.1.1.330
   3-oxo-docosa-cis,cis,cis-10,13,16-trienoyl-CoA + H+ + NADPH => 3(S)-hydroxy-10,13,16-all-cis-docosatrienoyl-CoA + NADP+  (cytosol)
   Genes: HSD17B12
   Evidence: PMID 10970790

19. very-long-chain (3R)-3-hydroxyacyl-CoA dehydratase (3(S)-hydroxy-10,13,16-all-cis-docosatrienoyl-CoA), EC 4.2.1.134
   3(S)-hydroxy-10,13,16-all-cis-docosatrienoyl-CoA => H2O + trans,cis,cis,cis-2,10,13,16-docosatetraenoyl-CoA  (cytosol)
   Genes: HACD3 or HACD1 or HACD4 or HACD2
   Evidence: PMID 10970790

20. very-long-chain enoyl-CoA reductase (trans,cis,cis,cis-2,10,13,16-docosatetraenoyl-CoA), EC 1.3.1.93
   H+ + NADPH + trans,cis,cis,cis-2,10,13,16-docosatetraenoyl-CoA => 10,13,16-docosatrienoyl-CoA + NADP+  (cytosol)
   Genes: TECR or TECRL
   Evidence: PMID 10970790

21. acyl-CoA oxidase ((6Z,9Z,12Z,15Z,18Z)-tetracosapentaenoyl-CoA), EC 1.3.3.6
   (6Z,9Z,12Z,15Z,18Z)-tetracosapentaenoyl-CoA + FAD => FADH2 + trans-2-all-cis-6,9,12,15,18-tetracosahexaenoyl-CoA  (peroxisome)
   Genes: ACOX3 or ACOX1
   Evidence: PMID 11734209

22. enoyl-CoA hydratase (trans-2-all-cis-6,9,12,15,18-tetracosahexaenoyl-CoA), EC 4.2.1.17
   H2O + trans-2-all-cis-6,9,12,15,18-tetracosahexaenoyl-CoA => 3(S)-hydroxy-tetracosa-6,9,12,15,18-all-cis-pentaenoyl-CoA  (peroxisome)
   Genes: HSD17B4
   Evidence: PMID 11734209

23. 3-hydroxyacyl-CoA dehydrogenase (3(S)-hydroxy-tetracosa-6,9,12,15,18-all-cis-pentaenoyl-CoA), EC 1.1.1.35, 1.1.1.211
   3(S)-hydroxy-tetracosa-6,9,12,15,18-all-cis-pentaenoyl-CoA + NAD+ => 3-oxo-all-cis-6,9,12,15,18-tetracosapentaenoyl-CoA + H+ + NADH  (peroxisome)
   Genes: HSD17B4
   Evidence: PMID 11734209

24. (4Z,7Z,10Z,13Z,16Z)-docosapentaenoyl-CoA:acetyl-CoA C-acyltransferase, EC 2.3.1.16
   3-oxo-all-cis-6,9,12,15,18-tetracosapentaenoyl-CoA + CoA => (4Z,7Z,10Z,13Z,16Z)-docosapentaenoyl-CoA + acetyl-CoA  (peroxisome)
   Genes: ACAA1 or SCP2
   Evidence: PMID 11734209

25. acetyl-CoA C-acyltransferase ((4Z,7Z,10Z)-hexadecatrienoyl-CoA), EC 2.3.1.16
   (4Z,7Z,10Z)-hexadecatrienoyl-CoA + acetyl-CoA <=> 3-oxo-(6Z,9Z,12Z)-octadecatrienoyl-CoA + CoA  (peroxisome)
   Genes: ACAA1 or SCP2
   Evidence: PMID 10407780, 7775433

26. 3-hydroxyacyl-CoA dehydrogenase (3(S)-hydroxy-(6Z,9Z,12Z)-octadecatrienoyl-CoA), EC 1.1.1.35, 1.1.1.211
   3(S)-hydroxy-(6Z,9Z,12Z)-octadecatrienoyl-CoA + NAD+ <=> 3-oxo-(6Z,9Z,12Z)-octadecatrienoyl-CoA + H+ + NADH  (peroxisome)
   Genes: HSD17B4 or EHHADH
   Evidence: PMID 10407780, 7775433

27. very-long-chain 3-oxoacyl-CoA synthase (linoleoyl-CoA), EC 2.3.1.199
   H+ + linoleoyl-CoA + malonyl-CoA => 3-oxoeicosa-cis,cis-11,14-dienoyl-CoA + CO2 + CoA  (cytosol)
   Genes: ELOVL5 or ELOVL1 or ELOVL4 or ELOVL3 or ELOVL7 or ELOVL6 or ELOVL2
   Evidence: PMID 10970790

28. hydroxysteroid 17-beta dehydrogenase (3-oxoeicosa-cis,cis-11,14-dienoyl-CoA), EC 1.1.1.330
   3-oxoeicosa-cis,cis-11,14-dienoyl-CoA + H+ + NADPH => (3S)-hydroxy-eicosa-cis,cis-11,14-dienoyl-CoA + NADP+  (cytosol)
   Genes: HSD17B12
   Evidence: PMID 10970790

29. very-long-chain (3R)-3-hydroxyacyl-CoA dehydratase ((3S)-hydroxy-eicosa-cis,cis-11,14-dienoyl-CoA), EC 4.2.1.134
   (3S)-hydroxy-eicosa-cis,cis-11,14-dienoyl-CoA => H2O + trans,cis,cis-2,11,14-eicosatrienoyl-CoA  (cytosol)
   Genes: HACD3 or HACD1 or HACD4 or HACD2
   Evidence: PMID 10970790

30. very-long-chain enoyl-CoA reductase (trans,cis,cis-2,11,14-eicosatrienoyl-CoA), EC 1.3.1.93
   H+ + NADPH + trans,cis,cis-2,11,14-eicosatrienoyl-CoA => (11Z,14Z)-eicosadienoyl-CoA + NADP+  (cytosol)
   Genes: TECR or TECRL
   Evidence: PMID 10970790

31. very-long-chain 3-oxoacyl-CoA synthase ((11Z,14Z)-eicosadienoyl-CoA), EC 2.3.1.199
   (11Z,14Z)-eicosadienoyl-CoA + H+ + malonyl-CoA => 3-oxodocasa-cis,cis-13,16-dienoyl-CoA + CO2 + CoA  (cytosol)
   Genes: ELOVL5 or ELOVL1 or ELOVL4 or ELOVL3 or ELOVL7 or ELOVL6 or ELOVL2
   Evidence: PMID 10970790

32. hydroxysteroid 17-beta dehydrogenase (3-oxodocasa-cis,cis-13,16-dienoyl-CoA), EC 1.1.1.330
   3-oxodocasa-cis,cis-13,16-dienoyl-CoA + H+ + NADPH => (3S)-hydroxy-docasa-cis,cis-13,16-dienoyl-CoA + NADP+  (cytosol)
   Genes: HSD17B12
   Evidence: PMID 10970790

33. very-long-chain (3R)-3-hydroxyacyl-CoA dehydratase ((3S)-hydroxy-docasa-cis,cis-13,16-dienoyl-CoA), EC 4.2.1.134
   (3S)-hydroxy-docasa-cis,cis-13,16-dienoyl-CoA => H2O + trans,cis,cis-2,13,16-docasatrienoyl-CoA  (cytosol)
   Genes: HACD3 or HACD1 or HACD4 or HACD2
   Evidence: PMID 10970790

34. very-long-chain enoyl-CoA reductase (trans,cis,cis-2,13,16-docasatrienoyl-CoA), EC 1.3.1.93
   H+ + NADPH + trans,cis,cis-2,13,16-docasatrienoyl-CoA => (13Z,16Z)-docosadienoyl-CoA + NADP+  (cytosol)
   Genes: TECR or TECRL
   Evidence: PMID 10970790

35. medium-chain acyl-CoA dehydrogenase (arachidonyl-CoA), EC 1.3.8.7, 1.3.8.8, 1.3.8.9, 1.3.99.-
   arachidonoyl-CoA + FAD => 2-trans-cis,cis,cis,cis-4,8,11,14-eicosapentaenoyl-CoA + FADH2  (mitochondria)
   Genes: ACADVL or ACADL or ACADM or ACAD9
   Evidence: PMID 10407780, 7775433

36. enoyl-CoA delta isomerase, EC 5.3.3.8
   2-trans-cis,cis,cis,cis-4,8,11,14-eicosapentaenoyl-CoA => trans-3-cis-5,8,11,14-eicosapentaenoyl-CoA  (mitochondria)
   Genes: ECI1 or ECI2
   Evidence: PMID 7775433, 10407780

37. 2,4-dienoyl-CoA reductase, EC 1.3.1.34
   2-trans-cis,cis,cis,cis-4,8,11,14-eicosapentaenoyl-CoA + H+ + NADPH => NADP+ + trans-3-cis-8,11,14-eicosatetraenoyl-CoA  (mitochondria)
   Genes: DECR1
   Evidence: PMID 10407780, 7775433

38. Delta(3)-Delta(2)-enoyl-CoA isomerase (trans-3-cis-8,11,14-eicosatetraenoyl-CoA), EC 5.3.3.8, 5.3.3.-
   trans-3-cis-8,11,14-eicosatetraenoyl-CoA => trans-2-cis,cis,cis-8,11,14-eicosatetraenoyl-CoA  (mitochondria)
   Genes: ECH1 or ECI1 or ECI2
   Evidence: PMID 10407780, 7775433

39. hydroxyacyl-CoA dehydrogenase trifunctional multienzyme complex (trans-2-cis,cis,cis-8,11,14-eicosatetraenoyl-CoA), EC 4.2.1.17
   H2O + trans-2-cis,cis,cis-8,11,14-eicosatetraenoyl-CoA => 3(S)-hydroxy-dihomo-gamma-linolenoyl-CoA  (mitochondria)
   Genes: HADHA
   Evidence: PMID 7775433, 10407780, 10970790

40. 3-hydroxyacyl-CoA dehydrogenase (3(S)-hydroxy-dihomo-gamma-linolenoyl-CoA), EC 1.1.1.35, 1.1.1.211
   3(S)-hydroxy-dihomo-gamma-linolenoyl-CoA + NAD+ => 3-oxo-dihomo-gamma-linolenoyl-CoA + H+ + NADH  (mitochondria)
   Genes: HADHA and HADHB
   Evidence: PMID 7775433, 10407780, 10970790

41. medium-chain acyl-CoA dehydrogenase (dihomo-gamma-linolenoyl-CoA), EC 1.3.8.7, 1.3.8.8, 1.3.8.9, 1.3.99.-
   dihomo-gamma-linolenoyl-CoA + FAD => FADH2 + trans-2-cis,cis,cis-8,11,14-eicosatetraenoyl-CoA  (mitochondria)
   Genes: ACADVL or ACADL or ACADM or ACAD9

42. medium-chain acyl-CoA dehydrogenase (gamma-linolenoyl-CoA), EC 1.3.8.7, 1.3.8.8, 1.3.8.9, 1.3.99.-
   FAD + gamma-linolenoyl-CoA => (2E,6Z,9Z,12Z)-octadecatetraenoyl-CoA + FADH2  (mitochondria)
   Genes: ACADVL or ACADL or ACADM or ACAD9
   Evidence: PMID 10407780, 7775433

43. hydroxyacyl-CoA dehydrogenase trifunctional multienzyme complex ((2E,6Z,9Z,12Z)-octadecatetraenoyl-CoA), EC 4.2.1.17
   (2E,6Z,9Z,12Z)-octadecatetraenoyl-CoA + H2O => 3(S)-hydroxy-(6Z,9Z,12Z)-octadecatrienoyl-CoA  (mitochondria)
   Genes: HADHA
   Evidence: PMID 10407780, 7775433

44. 3-hydroxyacyl-CoA dehydrogenase (3(S)-hydroxy-(6Z,9Z,12Z)-octadecatrienoyl-CoA), EC 1.1.1.35, 1.1.1.211
   3(S)-hydroxy-(6Z,9Z,12Z)-octadecatrienoyl-CoA + NAD+ <=> 3-oxo-(6Z,9Z,12Z)-octadecatrienoyl-CoA + H+ + NADH  (mitochondria)
   Genes: HADHA and HADHB
   Evidence: PMID 10407780, 7775433

45. acetyl-CoA C-acyltransferase ((4Z,7Z,10Z)-hexadecatrienoyl-CoA), EC 2.3.1.16, 1.1.1.211
   (4Z,7Z,10Z)-hexadecatrienoyl-CoA + acetyl-CoA <=> 3-oxo-(6Z,9Z,12Z)-octadecatrienoyl-CoA + CoA  (mitochondria)
   Genes: HADHA and HADHB
   Evidence: PMID 10407780, 7775433

46. medium-chain acyl-CoA dehydrogenase ((4Z,7Z,10Z)-hexadecatrienoyl-CoA), EC 1.3.8.7, 1.3.8.8, 1.3.8.9, 1.3.99.-
   (4Z,7Z,10Z)-hexadecatrienoyl-CoA + O2 => (2E,4Z,7Z,10Z)-hexadecatetraenoyl-CoA + H2O2  (mitochondria)
   Genes: ACADVL or ACADL or ACADM or ACAD9
   Evidence: PMID 10407780, 7775433

47. 2,4-dienoyl-CoA reductase ((2E,4Z,7Z,10Z)-hexadecatetraenoyl-CoA), EC 1.3.1.34
   (2E,4Z,7Z,10Z)-hexadecatetraenoyl-CoA + H+ + NADPH <=> (3Z,7Z,10Z)-hexadecatrienoyl-CoA + NADP+  (mitochondria)
   Genes: DECR1
   Evidence: PMID 10407780, 7775433

48. Delta(3)-Delta(2)-enoyl-CoA isomerase ((3Z,7Z,10Z)-hexadecatrienoyl-CoA), EC 5.3.3.8
   (3Z,7Z,10Z)-hexadecatrienoyl-CoA => trans,cis,cis-2,7,10-hexadecatrienoyl-CoA  (mitochondria)
   Genes: ECI1 or ECI2
   Evidence: PMID 10407780, 7775433

49. acyl-CoA oxidase (arachidonyl-CoA), EC 1.3.3.6
   arachidonoyl-CoA + FAD => 2-trans-cis,cis,cis,cis-4,8,11,14-eicosapentaenoyl-CoA + FADH2  (peroxisome)
   Genes: ACOX3 or ACOX1
   Evidence: PMID 10407780, 7775433

50. Delta(3)-Delta(2)-enoyl-CoA isomerase, EC 5.3.3.21
   2-trans-cis,cis,cis,cis-4,8,11,14-eicosapentaenoyl-CoA => trans-3-cis-5,8,11,14-eicosapentaenoyl-CoA  (peroxisome)
   Genes: ECH1
   Evidence: PMID 7775433, 10407780

51. 2,4-dienoyl-CoA reductase, EC 1.3.1.34
   2-trans-cis,cis,cis,cis-4,8,11,14-eicosapentaenoyl-CoA + H+ + NADPH => NADP+ + trans-3-cis-8,11,14-eicosatetraenoyl-CoA  (peroxisome)
   Genes: DECR2
   Evidence: PMID 10407780, 7775433

52. Delta(3)-Delta(2)-enoyl-CoA isomerase (trans-3-cis-8,11,14-eicosatetraenoyl-CoA), EC 5.3.3.8
   trans-3-cis-8,11,14-eicosatetraenoyl-CoA => trans-2-cis,cis,cis-8,11,14-eicosatetraenoyl-CoA  (peroxisome)
   Genes: ECI2 or EHHADH
   Evidence: PMID 10407780, 7775433

53. enoyl-CoA hydratase (trans-2-cis,cis,cis-8,11,14-eicosatetraenoyl-CoA), EC 4.2.1.17
   H2O + trans-2-cis,cis,cis-8,11,14-eicosatetraenoyl-CoA => 3(S)-hydroxy-dihomo-gamma-linolenoyl-CoA  (peroxisome)
   Genes: HSD17B4 or EHHADH
   Evidence: PMID 7775433, 10407780, 10970790

54. 3-hydroxyacyl-CoA dehydrogenase (3(S)-hydroxy-dihomo-gamma-linolenoyl-CoA), EC 1.1.1.35, 1.1.1.211
   3(S)-hydroxy-dihomo-gamma-linolenoyl-CoA + NAD+ => 3-oxo-dihomo-gamma-linolenoyl-CoA + H+ + NADH  (peroxisome)
   Genes: HSD17B4 or EHHADH
   Evidence: PMID 7775433, 10407780, 10970790

55. acyl-CoA oxidase (gamma-linolenoyl-CoA), EC 1.3.3.6
   FAD + gamma-linolenoyl-CoA => (2E,6Z,9Z,12Z)-octadecatetraenoyl-CoA + FADH2  (peroxisome)
   Genes: ACOX3 or ACOX1
   Evidence: PMID 10407780, 7775433

56. enoyl-CoA hydratase ((2E,6Z,9Z,12Z)-octadecatetraenoyl-CoA), EC 4.2.1.17
   (2E,6Z,9Z,12Z)-octadecatetraenoyl-CoA + H2O => 3(S)-hydroxy-(6Z,9Z,12Z)-octadecatrienoyl-CoA  (peroxisome)
   Genes: HSD17B4 or EHHADH
   Evidence: PMID 10407780, 7775433

57. acyl-CoA oxidase ((4Z,7Z,10Z)-hexadecatrienoyl-CoA), EC 1.3.3.6
   (4Z,7Z,10Z)-hexadecatrienoyl-CoA + FAD => (2E,4Z,7Z,10Z)-hexadecatetraenoyl-CoA + FADH2  (peroxisome)
   Genes: ACOX3 or ACOX1
   Evidence: PMID 10407780, 7775433

58. 2,4-dienoyl-CoA reductase ((2E,4Z,7Z,10Z)-hexadecatetraenoyl-CoA), EC 1.3.1.34
   (2E,4Z,7Z,10Z)-hexadecatetraenoyl-CoA + H+ + NADPH <=> (3Z,7Z,10Z)-hexadecatrienoyl-CoA + NADP+  (peroxisome)
   Genes: DECR2
   Evidence: PMID 10407780, 7775433

59. Delta(3)-Delta(2)-enoyl-CoA isomerase ((3Z,7Z,10Z)-hexadecatrienoyl-CoA), EC 5.3.3.8
   (3Z,7Z,10Z)-hexadecatrienoyl-CoA => trans,cis,cis-2,7,10-hexadecatrienoyl-CoA  (peroxisome)
   Genes: ECI2 or EHHADH
   Evidence: PMID 10407780, 7775433

60. very-long-chain 3-oxoacyl-CoA synthase ((7Z,10Z,13Z,16Z)-docosatetraenoyl-CoA), EC 2.3.1.199
   (7Z,10Z,13Z,16Z)-docosatetraenoyl-CoA + H+ + malonyl-CoA => 3-oxo-tetracosa-9,12,15,18-all-cis-tetraenoyl-CoA + CO2 + CoA  (endoplasmic reticulum)
   Genes: ELOVL2
   Evidence: PMID 12371743

61. very-long-chain 3-oxoacyl-CoA reductase (3-oxo-tetracosa-9,12,15,18-all-cis-tetraenoyl-CoA), EC 1.1.1.330
   3-oxo-tetracosa-9,12,15,18-all-cis-tetraenoyl-CoA + H+ + NADPH => NADP+ + 3(R)-hydroxy-tetracosa-9,12,15,18-all-cis-tetraenoyl-CoA  (endoplasmic reticulum)
   Genes: HSD17B12
   Evidence: PMID 12482854

62. very-long-chain (3R)-3-hydroxyacyl-CoA dehydratase (3(R)-hydroxy-tetracosa-9,12,15,18-all-cis-tetraenoyl-CoA), EC 4.2.1.134
   3(R)-hydroxy-tetracosa-9,12,15,18-all-cis-tetraenoyl-CoA => 2-trans-9,12,15,18-all-cis-tetracosapentaenoyl-CoA + H2O  (endoplasmic reticulum)
   Genes: HACD1 or HACD2 or HACD3 or HACD4
   Evidence: PMID 18554506

63. very-long-chain enoyl-CoA reductase (2-trans-9,12,15,18-all-cis-tetracosapentaenoyl-CoA), EC 1.3.1.93
   2-trans-9,12,15,18-all-cis-tetracosapentaenoyl-CoA + H+ + NADPH => (9Z,12Z,15Z,18Z)-tetracosatetraenoyl-CoA + NADP+  (endoplasmic reticulum)
   Genes: TECR
   Evidence: PMID 12482854